A human signalling or metabolic network element (an asterisk marks a variant)

Definition
(TGFBR2*+TGFBR1) // (SMAD2,SMAD3)

Steps
Step 1: (TGFBR2*+TGFBR1) has lost its interaction with (SMAD2,SMAD3).

Variants
  7048v2 (TGFBR2*)  TGFBR2 reduced expression

Genes
  TGFBR2; transforming growth factor beta receptor 2 (GeneID 7048)
  TGFBR1; transforming growth factor beta receptor 1 (GeneID 7046)
  SMAD2; SMAD family member 2 (GeneID 4087)
  SMAD3; SMAD family member 3 (GeneID 4088)

Name of this network: TGFBR2-reduced expression to TGF-beta signaling pathway
KEGG network element N00241, Homo sapiens
Type: Variant

Network maps
  Hepatocellular carcinoma (nt06263)
  TGFB signaling (cancer) (nt06218)

Pathways
  Hepatocellular carcinoma (hsa05225)

Diseases
  Hepatocellular carcinoma (H00048)

References
  Breuhahn K et al. Dysregulation of growth factor signaling in human hepatocellular carcinoma. Oncogene 25:3787-800 (2006) doi:10.1038/sj.onc.1209556
  Achyut BR and Yang L. Transforming growth factor-beta in the gastrointestinal and hepatic tumor microenvironment. Gastroenterology 141:1167-78 (2011) doi:10.1053/j.gastro.2011.07.048
  Musch A et al. Altered expression of TGF-beta receptors in hepatocellular carcinoma--effects of a constitutively active TGF-beta type I receptor mutant. Digestion 71:78-91 (2005) doi:10.1159/000084523
